5-phospho-alpha-D-ribose 1-diphosphate biosynthesis in Pseudomonas syringae pv. tomato (strain ATCC BAA-871 / DC3000)

Class: Metabolic intermediate biosynthesis

Sub-pathway: 5-phospho-alpha-D-ribose 1-diphosphate from D-ribose 5-phosphate (route I)
Step 1 of 1: Ribose-phosphate pyrophosphokinase, gene prs (PSPTO_1104), UniProt Q888C6, EC 2.7.6.1
  D-ribose 5-phosphate + ATP = 5-phospho-alpha-D-ribose 1-diphosphate + AMP + H(+) [RHEA:15609]
  Cofactors: Mg(2+)
  Location: Cytoplasm
  Function: Involved in the biosynthesis of the central metabolite phospho-alpha-D-ribosyl-1-pyrophosphate (PRPP) via the transfer of pyrophosphoryl group from ATP to 1-hydroxyl of ribose-5-phosphate (Rib-5-P).
  Evidence for the pathway: by sequence model
